MNXR106542: R00459

Reaction: L-lysine = L-pipecolate
Not balanced or not checked.

The same reaction in each source database:
- KEGG R00459: L-Lysine <=> L-Pipecolate
- ModelSEED rxn05850 (R00459): L-Lysine = L-Pipecolate
